ModelSEED biochemistry: transport reactions without an EC number (part 31 of 32)

5116 reactions.

2-Hydroxybutyrate [inside] + ETR-Quinones [outside] <=> 2-Oxobutyrate [inside] + ETR-Quinols [outside]
  unnamed reaction, rxn58578; MetaCyc RXN0-7227
H2O [inside] + Pyruvate [inside] + Ubiquinones [outside] <=> CO2 [inside] + Acetate [inside] + Ubiquinols [outside]
  unnamed reaction, rxn58580; MetaCyc RXN-11496
H+ [inside] + Pyridine oxide [outside] + Menaquinols [inside] <=> H2O [outside] + H+ [outside] + Pyridine [outside] + Menaquinones [inside]
  unnamed reaction, rxn58584; MetaCyc RXN-20076
NADH [inside] + H+ [inside] + Na+ [inside] + Menaquinones [inside] <=> NAD [inside] + Na+ [outside] + Menaquinols [inside]
  unnamed reaction, rxn58589; MetaCyc RXN-22450
Glycerol-1-phosphate [inside] <=> Glycerol-1-phosphate [outside]
  unnamed reaction, rxn58592; dG'0 0.0 +/- 1.1 kcal/mol (Group contribution); MetaCyc TRANS-RXN0-598
H2O [inside] + ATP [inside] + H3SbO3 [inside] => ADP [inside] + Phosphate [inside] + H+ [inside] + H3SbO3 [outside]
  unnamed reaction, rxn58595; dG'0 -6.3 +/- 0.1 kcal/mol (eQuilibrator); MetaCyc RXN-22389
Methylarsonate [outside] <=> Methylarsonate [inside]
  unnamed reaction, rxn58601; MetaCyc RXN-22351
Na+ [outside] + Arsenate [outside] <=> Na+ [inside] + Arsenate [inside]
  sodium-arsenate cotransport, rxn58603; MetaCyc RXN-22325
Glycerol-3-phosphate [inside] + Ubiquinones [outside] <=> Glycerone-phosphate [inside] + Ubiquinols [outside]
  sn-glycerol 3-phosphate:ubiquinone oxidoreductase, rxn58605; MetaCyc RXN0-5260
Fumarate [inside] + Menaquinols [outside] <=> Succinate [inside] + Menaquinones [outside]
  unnamed reaction, rxn58610; MetaCyc R601-RXN
H+ [inside] + ETR-Quinones [outside] + NADH-P-OR-NOP [inside] <=> ETR-Quinols [outside] + NAD-P-OR-NOP [inside]
  unnamed reaction, rxn58611; MetaCyc NQOR-RXN
alpha-Amino acid [inside] <=> alpha-Amino acid [outside]
  amino acid export, rxn58613; MetaCyc TRANS-RXN0-265, TRANS-RXN0-612
H+ [outside] + a monovalent inorganic cation [inside] <=> H+ [inside] + a monovalent inorganic cation [outside]
  monovalent cation:proton antiport, rxn58618; MetaCyc TRANS-RXN-479
Na+ [outside] + a drug [inside] <=> Na+ [inside] + a drug [outside]
  drug:Na+ antiport, rxn58620; MetaCyc RXN0-2561
NADPH [inside] + H+ [inside] + Menaquinones [outside] <=> NADP [inside] + Menaquinols [outside]
  unnamed reaction, rxn58621; MetaCyc RXN-22595
H+ [outside] + Cadaverine [inside] <=> H+ [inside] + Cadaverine [outside]
  cadaverine:proton antiport, rxn58624; MetaCyc TRANS-RXN-426
L-Proline [inside] + ETR-Quinones [outside] <=> H+ [inside] + 1-Pyrroline-5-carboxylate [inside] + ETR-Quinols [outside]
  unnamed reaction, rxn58625; MetaCyc RXN-14903
Alditol [outside] <=> Alditol [inside]
  unnamed reaction, rxn58628; MetaCyc RXN0-7189, TRANS-RXN0-608
L-Aspartate [outside] + Fumarate [inside] <=> L-Aspartate [inside] + Fumarate [outside]
  L-aspartate:fumarate antiport, rxn58629; MetaCyc TRANS-RXN-379
H+ [outside] + GlcNAc-(1->4)-MurNAc-pentapeptide-diphospho-decaprenol [inside] <=> H+ [inside] + GlcNAc-(1->4)-MurNAc-pentapeptide-diphospho-decaprenol [outside]
  unnamed reaction, rxn58630; MetaCyc RXN-22973
L-Proline [inside] + Ubiquinones [outside] <=> H+ [inside] + 1-Pyrroline-5-carboxylate [inside] + Ubiquinols [outside]
  unnamed reaction, rxn58631; MetaCyc RXN0-7008
NADH [inside] + H+ [inside] + Menaquinones [outside] <=> NAD [inside] + Menaquinols [outside]
  unnamed reaction, rxn58635; MetaCyc RXN-20991, RXN0-7123
D-Lactate [inside] + Ubiquinones [outside] <=> Pyruvate [inside] + Ubiquinols [outside]
  unnamed reaction, rxn58645; MetaCyc DLACTDEHYDROGFAD-RXN
H+ [outside] + Undecaprenyl-diphospho N-acetylglucosamine-N-acetylmannosaminuronate-N-acetamido-4,6-dideoxy-D-galactose [inside] <=> H+ [inside] + Undecaprenyl-diphospho N-acetylglucosamine-N-acetylmannosaminuronate-N-acetamido-4,6-dideoxy-D-galactose [outside]
  unnamed reaction, rxn58647; MetaCyc TRANS-RXN0-279
non-specific ion/solute [inside] <=> non-specific ion/solute [outside]
  unnamed reaction, rxn58651; MetaCyc RXN0-1804, TRANS-RXN-86
O2 [inside] + 8 H+ [inside] + 2 Ubiquinols [inside] <=> 2 H2O [inside] + 8 H+ [outside] + 2 Ubiquinones [inside]
  unnamed reaction, rxn58653; MetaCyc RXN-21817
D-Galactose [outside] <=> D-Galactose [inside]
  D-galactose:Na+ symport, rxn58656; MetaCyc TRANS-RXN-494
H+ [outside] + ADPglucose [outside] <=> H+ [inside] + ADPglucose [inside]
  ADP-glucose:proton symport, rxn58657; MetaCyc TRANS-RXN-476
an amide [inside] <=> an amide [outside]
  unnamed reaction, rxn58659; MetaCyc RXN0-7245
an organophosphorus compound [inside] <=> an organophosphorus compound [outside]
  unnamed reaction, rxn58662; MetaCyc RXN0-7211
ProtoporphyrinogenIX [inside] + 3 ETR-Quinones [outside] <=> Protoporphyrin [inside] + 3 ETR-Quinols [outside]
  unnamed reaction, rxn58665; MetaCyc RXN-21482
H+ [outside] + Cholate [inside] <=> H+ [inside] + Cholate [outside]
  cholate:proton antiport, rxn58667; MetaCyc TRANS-RXN0-588
S-Dihydroorotate [inside] + Menaquinones [outside] <=> Orotate [inside] + Menaquinols [outside]
  unnamed reaction, rxn58668; MetaCyc RXN0-6554
L-Lactate [inside] + ETR-Quinones [outside] <=> Pyruvate [inside] + ETR-Quinols [outside]
  lactate oxidation, rxn58669; MetaCyc L-LACTDEHYDROGFMN-RXN
H2O [inside] + ATP [inside] + PENICILLIN [inside] => ADP [inside] + Phosphate [inside] + H+ [inside] + PENICILLIN [outside]
  unnamed reaction, rxn58672; dG'0 -6.3 +/- 0.1 kcal/mol (eQuilibrator); MetaCyc RXN-22383
NADH [inside] + 5 H+ [inside] + MK-9 [inside] <=> NAD [inside] + 4 H+ [outside] + MKH2-9 [inside]
  unnamed reaction, rxn58675; MetaCyc RXN-21415
H+ [inside] + Nitrate [outside] + Menaquinols [inside] <=> H2O [outside] + Nitrite [outside] + Menaquinones [inside]
  unnamed reaction, rxn58682; MetaCyc RXN-16471
H2O [inside] + ATP [inside] + iron(III)-[(2,3-dihydroxybenzoylserine)2] complex [outside] => ADP [inside] + Phosphate [inside] + H+ [inside] + iron(III)-[(2,3-dihydroxybenzoylserine)2] complex [inside]
  unnamed reaction, rxn58683; dG'0 -6.3 +/- 0.1 kcal/mol (eQuilibrator); MetaCyc TRANS-RXN-507
H+ [outside] + NAcMur-Peptide-NAcGlc-Undecaprenols [inside] <=> H+ [inside] + NAcMur-Peptide-NAcGlc-Undecaprenols [outside]
  lipid II flippase, rxn58684; MetaCyc TRANS-RXN-473
Aldonic-Acids [inside] <=> Aldonic-Acids [outside]
  unnamed reaction, rxn58686; MetaCyc RXN0-7242
Sugar-Phosphate [inside] <=> Sugar-Phosphate [outside]
  unnamed reaction, rxn58688; MetaCyc RXN0-7208
H2O [inside] + ATP [inside] + 3-(glutathion-S-yl)-3-methylhexan-1-ol [outside] => ADP [inside] + Phosphate [inside] + H+ [inside] + 3-(glutathion-S-yl)-3-methylhexan-1-ol [inside]
  unnamed reaction, rxn58691; dG'0 -6.3 +/- 0.1 kcal/mol (eQuilibrator); MetaCyc RXN-19605
Na+ [outside] + Glutamates [outside] <=> Na+ [inside] + Glutamates [inside]
  glutamate:Na+ symport, rxn58692; MetaCyc TRANS-RXN2DNV-145
H2O2 [outside] + Menaquinols [inside] <=> 2 H2O [outside] + Menaquinones [inside]
  unnamed reaction, rxn58696; MetaCyc RXN-19020
H2O [inside] + ATP [inside] + arsenic trypanothione [inside] => ADP [inside] + Phosphate [inside] + H+ [inside] + arsenic trypanothione [outside]
  unnamed reaction, rxn58698; dG'0 -6.3 +/- 0.1 kcal/mol (eQuilibrator); MetaCyc RXN-22396
H2O [outside] + Methyl sulfide [outside] + 2 Oxidized-cytochromes-c2 [inside] <=> 2 H+ [outside] + DMSO [outside] + 2 Reduced-cytochromes-c2 [inside]
  unnamed reaction, rxn58703; MetaCyc RXN-9763
H2O [inside] + ATP [inside] + iron(III) vibriobactin [outside] => ADP [inside] + Phosphate [inside] + H+ [inside] + iron(III) vibriobactin [inside]
  unnamed reaction, rxn58712; dG'0 -6.3 +/- 0.1 kcal/mol (eQuilibrator); MetaCyc TRANS-RXN-504
H+ [inside] + H2 [outside] + Menaquinones [inside] <=> H+ [outside] + Menaquinols [inside]
  unnamed reaction, rxn58713; MetaCyc RXN0-7399
H+ [outside] + N-acetylmuramoyl-L-alanyl-D-isoglutaminyl-N-(beta-D-asparaginyl)-L-lysyl-D-alanyl-D-alanine-diphosphoundecaprenyl-N-acetylglucosamine [inside] <=> H+ [inside] + N-acetylmuramoyl-L-alanyl-D-isoglutaminyl-N-(beta-D-asparaginyl)-L-lysyl-D-alanyl-D-alanine-diphosphoundecaprenyl-N-acetylglucosamine [outside]
  lipid II flippase (L. lactis), rxn58715; MetaCyc TRANS-RXN-486
Succinate [inside] + Ubiquinone-6 [outside] => Fumarate [inside] + Ubiquinol-6 [outside]
  fumarate reduction, rxn58717; MetaCyc SUCCINATE-DEHYDROGENASE-UBIQUINONE6-RXN
a trisaccharide [inside] <=> a trisaccharide [outside]
  unnamed reaction, rxn58719; MetaCyc RXN0-7204
H2O [inside] + ATP [inside] + Co(I) [outside] => ADP [inside] + Phosphate [inside] + H+ [inside] + Co(I) [inside]
  unnamed reaction, rxn58720; dG'0 -6.3 +/- 0.1 kcal/mol (eQuilibrator); MetaCyc TRANS-RXN-417
7-Cyano-7-deazaguanine [outside] <=> 7-Cyano-7-deazaguanine [inside]
  unnamed reaction, rxn58721; MetaCyc TRANS-RXN-412
L-Malate [inside] + ETR-Quinones [outside] <=> Oxaloacetate [inside] + ETR-Quinols [outside]
  unnamed reaction, rxn58723; MetaCyc MALATE-DEHYDROGENASE-ACCEPTOR-RXN
H2O [outside] + ETR-Quinones [inside] + Protein-L-methionine [outside] <=> ETR-Quinols [inside] + Protein-L-methionine-S-S-oxides [outside]
  unnamed reaction, rxn58729; MetaCyc RXN-17652
an organosulfur compound [inside] <=> an organosulfur compound [outside]
  unnamed reaction, rxn58730; MetaCyc TRANS-RXN0-604
H2O [inside] + ATP [inside] + Lecithin [inside] => ADP [inside] + Phosphate [inside] + H+ [inside] + Lecithin [outside]
  unnamed reaction, rxn58732; dG'0 -6.3 +/- 0.1 kcal/mol (eQuilibrator); MetaCyc RXN-22393
(3-amino-4-hydroxyphenyl)arsonous acid [inside] <=> (3-amino-4-hydroxyphenyl)arsonous acid [outside]
  unnamed reaction, rxn58736; MetaCyc RXN-22355
trans-4-Hydroxy-L-proline [inside] + ETR-Quinones [outside] <=> H+ [inside] + 3-Hydroxy-L-1-pyrroline-5-carboxylate [inside] + ETR-Quinols [outside]
  unnamed reaction, rxn58741; MetaCyc RXN66-545
H2O [inside] + ATP [inside] + Phospholipids [outside] => ADP [inside] + Phosphate [inside] + H+ [inside] + Phospholipids [inside]
  unnamed reaction, rxn58746; dG'0 -6.3 +/- 0.1 kcal/mol (eQuilibrator); MetaCyc 3.6.3.1-RXN
Glycolate [inside] + ETR-Quinones [outside] <=> Glyoxalate [inside] + ETR-Quinols [outside]
  unnamed reaction, rxn58753; MetaCyc RXN0-7229
a nucleotide sugar [inside] <=> a nucleotide sugar [outside]
  unnamed reaction, rxn58755; MetaCyc RXN0-7201
H2O [inside] + Pyruvate [inside] + Ubiquinone-6 [outside] => CO2 [inside] + Acetate [inside] + Ubiquinol-6 [outside]
  unnamed reaction, rxn58756; MetaCyc RXN-11496-YEAST
H+ [outside] + Deoxycholate [inside] <=> H+ [inside] + Deoxycholate [outside]
  deoxycholate export, rxn58759; MetaCyc TRANS-RXN-365, TRANS-RXN0-589; also called deoxycholate:proton antiport
2 H+ [inside] + a drug [inside] <=> 2 H+ [outside] + a drug [outside]
  drug:proton antiport, rxn58762; MetaCyc TRANS-RXN0-628
Fumarate [outside] + Plastoquinol-9 [inside] => Succinate [outside] + Plastoquinone A [inside]
  unnamed reaction, rxn58766; MetaCyc RXN1YI0-14
H+ [inside] + fructoselysine [outside] + PTSH-PHOSPHORYLATED [inside] <=> Fructoselysine 6-phosphate [inside] + Protein-Histidines [inside]
  unnamed reaction, rxn58769; MetaCyc RXN1QP9-71
O2 [inside] + 4 H+ [inside] + 2 MKH2-9 [inside] => 2 H2O [inside] + 4 H+ [outside] + 2 MK-9 [inside]
  unnamed reaction, rxn58771; MetaCyc RXN-21392
NADH [inside] + H+ [inside] + 2 Na+ [inside] + Ubiquinones [inside] <=> NAD [inside] + 2 Na+ [outside] + Ubiquinols [inside]
  unnamed reaction, rxn58772; MetaCyc TRANS-RXN-214
Cacodylate [outside] <=> Cacodylate [inside]
  unnamed reaction, rxn58773; MetaCyc RXN-22352
NADH [inside] + H+ [inside] + Ubiquinones [outside] <=> NAD [inside] + Ubiquinols [outside]
  unnamed reaction, rxn58774; MetaCyc RXN0-5330
H+ [outside] + (CH3)3NO [outside] + Menaquinols [inside] <=> H2O [outside] + (CH3)3N [outside] + Menaquinones [inside]
  Trimethylamine-N-oxide reductase (menaquinone), rxn58775; MetaCyc RXN0-5264
H2O [inside] + D-Amino-Acids [inside] + ETR-Quinones [outside] <=> NH3 [inside] + 2-Oxo-carboxylates [inside] + ETR-Quinols [outside]
  unnamed reaction, rxn58781; MetaCyc RXN-11193
H2O2 [outside] + Ubiquinols [inside] <=> 2 H2O [outside] + Ubiquinones [inside]
  unnamed reaction, rxn58783; MetaCyc RXN-19778
NADH [inside] + H+ [inside] + ETR-Quinones [outside] <=> NAD [inside] + ETR-Quinols [outside]
  unnamed reaction, rxn58788; MetaCyc 1.6.99.5-RXN
Na+ [outside] + D-Glucose [outside] <=> Na+ [inside] + D-Glucose [inside]
  D-glucose:sodium cotransport, rxn58789; MetaCyc RXN-22596
H+ [outside] + D-ARABINOSE [outside] <=> H+ [inside] + D-ARABINOSE [inside]
  D-arabinose:proton symport, rxn58791; MetaCyc RXN0-7221
H3SbO3 [outside] <=> H3SbO3 [inside]
  unnamed reaction, rxn58794; MetaCyc RXN0-7191, TRANS-RXN-454
H+ [outside] + Pyridoxol [outside] <=> H+ [inside] + Pyridoxol [inside]
  pyridoxine:proton symport, rxn58795; MetaCyc RXN3O-9919
Beta-Lactams [outside] <=> Beta-Lactams [inside]
  unnamed reaction, rxn58798; MetaCyc TRANS-RXN-380
H2O [inside] + ATP [inside] + Q (nucleoside) [outside] => ADP [inside] + Phosphate [inside] + H+ [inside] + Q (nucleoside) [inside]
  transport of queosine, rxn58799; dG'0 -6.3 +/- 0.1 kcal/mol (eQuilibrator); MetaCyc RXN-21036
Glycerol-3-phosphate [inside] + Menaquinones [outside] <=> Glycerone-phosphate [inside] + Menaquinols [outside]
  unnamed reaction, rxn58801; MetaCyc RXN-15740
O2 [inside] + 4 H+ [inside] + 2 ETR-Quinols [inside] <=> 2 H2O [inside] + 4 H+ [outside] + 2 ETR-Quinones [inside]
  unnamed reaction, rxn58802; MetaCyc RXN-20992
Protoporphyrin [inside] + 3 Menaquinols [outside] <=> ProtoporphyrinogenIX [inside] + 3 Menaquinones [outside]
  unnamed reaction, rxn58806; MetaCyc RXN0-6259
H+ [outside] + Cu(I) [inside] <=> H+ [inside] + Cu(I) [outside]
  Cu+ export, rxn58814; MetaCyc TRANS-RXN0-280
H2O [inside] + ATP [inside] + an organophosphonate [outside] => ADP [inside] + Phosphate [inside] + H+ [inside] + an organophosphonate [inside]
  unnamed reaction, rxn58817; dG'0 -6.3 +/- 0.1 kcal/mol (eQuilibrator); MetaCyc 3.6.3.28-RXN
Succinate [inside] + Rhodoquinones [outside] <=> Fumarate [inside] + Rhodoquinols [outside]
  unnamed reaction, rxn58821; MetaCyc RXN-14963
H2O [inside] + ATP [inside] + a type IV effector protein [inside] => ADP [inside] + Phosphate [inside] + H+ [inside] + a type IV effector protein [outside]
  unnamed reaction, rxn58822; dG'0 -6.3 +/- 0.1 kcal/mol (eQuilibrator); MetaCyc TRANS-RXN-477
a lactone [inside] <=> a lactone [outside]
  unnamed reaction, rxn58824; MetaCyc RXN0-7246
H+ [outside] + a drug [inside] <=> H+ [inside] + a drug [outside]
  drug:proton antiport, rxn58825; MetaCyc TRANS-RXN-44
L-Malate [inside] + MK-9 [outside] <=> Oxaloacetate [inside] + MKH2-9 [outside]
  unnamed reaction, rxn58829; MetaCyc RXN-21557
an inositol [inside] <=> an inositol [outside]
  unnamed reaction, rxn58833; MetaCyc TRANS-RXN0-614
ProtoporphyrinogenIX [inside] + 3 Ubiquinones [outside] <=> Protoporphyrin [inside] + 3 Ubiquinols [outside]
  unnamed reaction, rxn58835; MetaCyc RXN-21483
H2O [inside] + ATP [inside] + Cbi(II) [outside] => ADP [inside] + Phosphate [inside] + H+ [inside] + Cbi(II) [inside]
  unnamed reaction, rxn58836; dG'0 -6.3 +/- 0.1 kcal/mol (eQuilibrator); MetaCyc TRANS-RXN-296
H2O [inside] + ATP [inside] + a macrolide antibiotic [inside] => ADP [inside] + Phosphate [inside] + H+ [inside] + a macrolide antibiotic [outside]
  unnamed reaction, rxn58840; dG'0 -6.3 +/- 0.1 kcal/mol (eQuilibrator); MetaCyc RXN-22384
H+ [outside] + Pb [inside] <=> H+ [inside] + Pb [outside]
  unnamed reaction, rxn58843; MetaCyc RXN1G01-61
3 H+ [inside] + Nitrate [inside] + ETR-Quinols [inside] <=> H2O [inside] + 2 H+ [outside] + Nitrite [inside] + ETR-Quinones [inside]
  unnamed reaction, rxn58849; MetaCyc RXN-11236
H2O [inside] + ATP [inside] + Long-Chain-Acyl-CoAs [inside] => ADP [inside] + Phosphate [inside] + H+ [inside] + Long-Chain-Acyl-CoAs [outside]
  unnamed reaction, rxn58850; dG'0 -6.3 +/- 0.1 kcal/mol (eQuilibrator); MetaCyc 3.6.3.47-RXN
3 H+ [inside] + Nitrate [inside] + MKH2-9 [inside] => H2O [inside] + 2 H+ [outside] + Nitrite [inside] + MK-9 [inside]
  unnamed reaction, rxn58853; MetaCyc RXN-21815
Fumarate [inside] + Caldariellaquinol [outside] => Succinate [inside] + caldariellaquinone [outside]
  unnamed reaction, rxn58857; dG'0 -1.1 +/- 0.6 kcal/mol (eQuilibrator); MetaCyc RXN-15378
a hydroxylated carboxylate [inside] <=> a hydroxylated carboxylate [outside]
  unnamed reaction, rxn58858; MetaCyc RXN0-7243
L-Lactate [inside] + MK-9 [outside] <=> Pyruvate [inside] + MKH2-9 [outside]
  unnamed reaction, rxn58861; MetaCyc RXN-21579
H+ [outside] + H3SbO3 [inside] <=> H+ [inside] + H3SbO3 [outside]
  antimonite:proton antiport, rxn58863; MetaCyc RXN3O-9786
dicarboxylate [inside] <=> dicarboxylate [outside]
  unnamed reaction, rxn58866; MetaCyc TRANS-RXN0-609
Glycerol-3-phosphate [inside] + MK-9 [outside] <=> Glycerone-phosphate [inside] + MKH2-9 [outside]
  unnamed reaction, rxn58870; MetaCyc RXN-21405
H+ [outside] + a peptide antibiotic [outside] <=> H+ [inside] + a peptide antibiotic [inside]
  unnamed reaction, rxn58873; MetaCyc TRANS-RXN-205A
H2O [inside] + ATP [inside] + Heme-b [outside] => ADP [inside] + Phosphate [inside] + H+ [inside] + Heme-b [inside]
  unnamed reaction, rxn58877; dG'0 -6.3 +/- 0.1 kcal/mol (eQuilibrator); MetaCyc 3.6.3.41-RXN
H+ [outside] + Ribonucleoside-Triphosphates [outside] <=> H+ [inside] + Ribonucleoside-Triphosphates [inside]
  ribonucleoside-triphosphate:proton symport, rxn58884; MetaCyc TRANS-RXN-470
H2O [inside] + ATP [inside] + a fluoroquinolone [inside] => ADP [inside] + Phosphate [inside] + H+ [inside] + a fluoroquinolone [outside]
  unnamed reaction, rxn58886; dG'0 -6.3 +/- 0.1 kcal/mol (eQuilibrator); MetaCyc TRANS-RXN-418
6 H+ [inside] + Protoporphyrin [inside] + 6 e- [outside] <=> ProtoporphyrinogenIX [inside]
  unnamed reaction, rxn59145; MetaCyc RXN-16330; not balanced as written (MI:R:-6|CI:-6)
e- [outside] + Cytochromes-C-Oxidized [inside] <=> Cytochromes-C-Reduced [inside]
  unnamed reaction, rxn59146; MetaCyc RXN-15828, RXN-15987; not balanced as written (MI:R:-1|CI:-1)
NH3 [inside] + 2 H+ [inside] + 2 e- [outside] + 2-Oxo-carboxylates [inside] <=> H2O [inside] + D-Amino-Acids [inside]
  unnamed reaction, rxn59147; MetaCyc RXN0-6678; not balanced as written (MI:R:-2|CI:-2)
NAD [inside] + H+ [inside] + 2 e- [outside] <=> NADH [inside]
  unnamed reaction, rxn59148; MetaCyc RXN0-5248; not balanced as written (MI:R:-2|CI:-2)
H+ [outside] + 2 e- [inside] + Pyridine oxide [outside] <=> H2O [outside] + Pyridine [outside]
  unnamed reaction, rxn59149; MetaCyc RXN-20075; not balanced as written (MI:H:1/R:-2|CI:-1)
e- [inside] + Cytochromes-C-Oxidized [outside] <=> Cytochromes-C-Reduced [outside]
  unnamed reaction, rxn59150; MetaCyc RXN-15815, RXN-15831, RXN-15833, RXN-15953, RXN-18581, RXN-18603; not balanced as written (MI:R:-1|CI:-1)
e- [outside] + Oxidized-Rusticyanins [inside] <=> Reduced-Rusticyanins [inside]
  unnamed reaction, rxn59151; MetaCyc RXN-15825; not balanced as written (MI:R:-1|CI:-1)
2 H+ [outside] + 2 NO [outside] + 2 e- [inside] <=> H2O [outside] + Nitrous oxide [outside]
  unnamed reaction, rxn59152; MetaCyc RXN-13579; not balanced as written (MI:R:-2|CI:-2)
2 H+ [outside] + Gluconolactone [outside] + 2 e- [inside] <=> D-Glucose [outside]
  unnamed reaction, rxn59153; MetaCyc RXN0-6372; not balanced as written (MI:R:-2|CI:-2)
2 H+ [inside] + 2 e- [outside] + Ubiquinones [outside] <=> Ubiquinols [outside]
  unnamed reaction, rxn59155; MetaCyc RXN0-5244; not balanced as written (MI:R:-2|CI:-2)
H2O2 [outside] + 2 H+ [outside] + 2 e- [inside] <=> 2 H2O [outside]
  unnamed reaction, rxn59156; MetaCyc RXN-19019; not balanced as written (MI:R:-2|CI:-2)
3 H+ [inside] + Hydroxylamine [inside] + 2 e- [outside] <=> H2O [inside] + NH3 [inside]
  unnamed reaction, rxn59157; MetaCyc RXN-15861; not balanced as written (MI:R:-2|CI:-2)
2 H+ [inside] + 5-10-Methylenetetrahydrofolate [inside] + 2 e- [outside] <=> 5-Methyltetrahydrofolate [inside]
  unnamed reaction, rxn59158; MetaCyc RXN-15764; not balanced as written (MI:R:-2|CI:-2)
2 H+ [inside] + Plastoquinone A [outside] + 2 e- [outside] <=> Plastoquinol-9 [outside]
  unnamed reaction, rxn59159; MetaCyc RXN-12648; not balanced as written (MI:R:-2|CI:-2)
2 H+ [outside] + 2 e- [inside] + Menaquinones [inside] <=> Menaquinols [inside]
  unnamed reaction, rxn59160; MetaCyc TRANS-RXN0-234; not balanced as written (MI:R:-2|CI:-2)
Pyruvate [inside] + 2 H+ [inside] + 2 e- [outside] <=> L-Lactate [inside]
  unnamed reaction, rxn59162; MetaCyc RXN0-5269; not balanced as written (MI:R:-2|CI:-2)
e- [inside] + an oxidized cytochrome cm552 [outside] <=> a reduced cytochrome cm552 [outside]
  unnamed reaction, rxn59163; MetaCyc RXN-21453; not balanced as written (CPDFORMERROR)
4 H+ [inside] + Nitrate [inside] + 3 e- [outside] <=> 2 H2O [inside] + NO [inside]
  unnamed reaction, rxn59165; MetaCyc RXN-15858; not balanced as written (MI:R:-3|CI:-3)
e- [inside] + Oxidized-ferredoxins [outside] <=> Reduced-ferredoxins [outside]
  unnamed reaction, rxn59166; MetaCyc RXN-15468; not balanced as written (MI:R:-1|CI:-1)
FAD [inside] + 3 H+ [inside] + 2 e- [outside] <=> FADH2 [inside]
  unnamed reaction, rxn59167; MetaCyc REDUCEDFAD-RXN; not balanced as written (MI:H:-1/R:-2|CI:-3)
3 H+ [inside] + 3-Hydroxy-L-1-pyrroline-5-carboxylate [inside] + 2 e- [outside] <=> trans-4-Hydroxy-L-proline [inside]
  unnamed reaction, rxn59168; MetaCyc RXN66-541; not balanced as written (MI:R:-2|CI:-2)
2 H+ [outside] + DMSO [outside] + 2 e- [inside] <=> H2O [outside] + Methyl sulfide [outside]
  unnamed reaction, rxn59169; MetaCyc RXN0-5262; not balanced as written (MI:R:-2|CI:-2)
2 H+ [outside] + 2 e- [inside] + MK-9 [inside] <=> MKH2-9 [inside]
  unnamed reaction, rxn59170; MetaCyc RXN-21413; not balanced as written (MI:R:-2|CI:-2)
Glyoxalate [inside] + 2 H+ [inside] + 2 e- [outside] <=> Glycolate [inside]
  unnamed reaction, rxn59172; MetaCyc RXN-17757; not balanced as written (MI:R:-2|CI:-2)
2 H+ [outside] + 2 e- [inside] + Protein-L-methionine-R-S-oxides [outside] <=> H2O [outside] + Protein-L-methionine [outside]
  unnamed reaction, rxn59173; MetaCyc RXN-17662; not balanced as written (MI:R:-2|CI:-2)
e- [outside] + Oxidized-Azurins [inside] <=> Reduced-Azurins [inside]
  unnamed reaction, rxn59174; MetaCyc RXN-15835; not balanced as written (MI:R:-1)
2 H+ [inside] + 2 e- [outside] + Rhodoquinones [outside] <=> Rhodoquinols [outside]
  unnamed reaction, rxn59175; MetaCyc RXN-14962; not balanced as written (MI:R:-2|CI:-2)
e- [outside] + an oxidized cytochrome c6 [inside] <=> a reduced cytochrome c6 [inside]
  unnamed reaction, rxn59176; MetaCyc RXN1YI0-19; not balanced as written (MI:R:-1|CI:-1)
2 H+ [inside] + Glycerone-phosphate [inside] + 2 e- [outside] <=> Glycerol-3-phosphate [inside]
  unnamed reaction, rxn59177; MetaCyc RXN0-5257; not balanced as written (MI:R:-2|CI:-2)
H+ [inside] + 2 e- [outside] + NAD-P-OR-NOP [inside] <=> NADH-P-OR-NOP [inside]
  unnamed reaction, rxn59178; MetaCyc RXN-16333, RXN-21272; not balanced as written (MI:R:-2|CI:-2)
5 H+ [inside] + Nitrite [inside] + 4 e- [outside] <=> H2O [inside] + Hydroxylamine [inside]
  unnamed reaction, rxn59179; MetaCyc RXN-13583; not balanced as written (MI:H:-1/R:-4|CI:-5)
NH3 [inside] + Pyruvate [inside] + 2 H+ [inside] + 2 e- [outside] <=> H2O [inside] + D-Alanine [inside]
  unnamed reaction, rxn59180; MetaCyc RXN0-6684; not balanced as written (MI:R:-2|CI:-2)
CO2 [outside] + H+ [outside] + 2 e- [inside] <=> Formate [outside]
  unnamed reaction, rxn59181; MetaCyc RXN0-5253; not balanced as written (MI:R:-2|CI:-2)
O2 [inside] + e- [outside] <=> O2- [inside]
  unnamed reaction, rxn59182; MetaCyc RXN-20147; not balanced as written (MI:R:-1|CI:-1)
CO2 [inside] + Acetate [inside] + 2 H+ [inside] + 2 e- [outside] <=> H2O [inside] + Pyruvate [inside]
  unnamed reaction, rxn59183; MetaCyc RXN0-6375; not balanced as written (MI:R:-2|CI:-2)
2 H+ [inside] + 2 e- [outside] + Ubiquinone-6 [outside] <=> Ubiquinol-6 [outside]
  unnamed reaction, rxn59185; MetaCyc RXN0-5244-yea; not balanced as written (MI:R:-2|CI:-2)
O2 [inside] + NH3 [inside] + 2 H+ [inside] + 2 e- [outside] <=> H2O [inside] + Hydroxylamine [inside]
  unnamed reaction, rxn59187; MetaCyc RXN-15862; not balanced as written (MI:H:-1/R:-2|CI:-3)
2 H+ [outside] + Nitrite [outside] + e- [inside] <=> H2O [outside] + NO [outside]
  unnamed reaction, rxn59188; MetaCyc RXN-13576; not balanced as written (MI:H:-1/R:-1|CI:-2)
2 H+ [outside] + 2 e- [inside] + Ubiquinones [inside] <=> Ubiquinols [inside]
  unnamed reaction, rxn59189; MetaCyc TRANS-RXN0-237; not balanced as written (MI:R:-2|CI:-2)
2 H+ [inside] + 2 e- [outside] + Ubiquinone-8 [outside] <=> Ubiquinol-8 [outside]
  unnamed reaction, rxn59190; MetaCyc RXN0-5309; not balanced as written (MI:R:-2|CI:-2)
NADP [inside] + H+ [inside] + 2 e- [outside] <=> NADPH [inside]
  unnamed reaction, rxn59191; MetaCyc RXN-924; not balanced as written (MI:R:-2|CI:-2)
10 H+ [inside] + Nitrate [inside] + 8 e- [outside] <=> 3 H2O [inside] + NH3 [inside]
  unnamed reaction, rxn59192; MetaCyc RXN-15859; not balanced as written (MI:R:-8|CI:-8)
Fe+3 [outside] + e- [inside] <=> Fe+2 [outside]
  unnamed reaction, rxn59193; MetaCyc RXN-15596; not balanced as written (MI:R:-1|CI:-1)
Sulfate [inside] + 3 H+ [inside] + 2 e- [outside] <=> H2O [inside] + H2S2O3 [inside]
  unnamed reaction, rxn59195; MetaCyc RXN-11945; not balanced as written (MI:R:-2/S:1|CI:-2)
3 H+ [inside] + 2 e- [outside] + ETF-Oxidized [inside] <=> ETF-Reduced [inside]
  unnamed reaction, rxn59196; MetaCyc RXN66-548; not balanced as written (MI:H:-1/R:-2|CI:-3)
3 H+ [outside] + (CH3)3NO [outside] + 2 e- [inside] <=> H2O [outside] + (CH3)3N [outside]
  unnamed reaction, rxn59197; MetaCyc RXN0-5263; not balanced as written (MI:R:-2|CI:-2)
e- [outside] + Oxidized-cytochromes-c2 [inside] <=> Reduced-cytochromes-c2 [inside]
  unnamed reaction, rxn59198; MetaCyc RXN-21440; not balanced as written (MI:R:-1|CI:-1)
2 H+ [inside] + Betaine aldehyde [inside] + 2 e- [outside] <=> Choline [inside]
  unnamed reaction, rxn59199; MetaCyc RXN-17758; not balanced as written (MI:R:-2|CI:-2)
4 H+ [outside] + Arsenate [outside] + 2 e- [inside] <=> H2O [outside] + Arsenite [outside]
  unnamed reaction, rxn59200; MetaCyc RXN-15837; not balanced as written (MI:H:-1/R:-2|CI:-3)
2 H+ [outside] + Plastoquinone A [inside] + 2 e- [inside] <=> Plastoquinol-9 [inside]
  unnamed reaction, rxn59201; MetaCyc RXN-15447; not balanced as written (MI:R:-2|CI:-2)
O2 [outside] + 4 H+ [outside] + 4 e- [inside] <=> 2 H2O [outside]
  unnamed reaction, rxn59202; MetaCyc RXN-18749, RXN1YI0-21; not balanced as written (MI:R:-4|CI:-4)
2 H+ [inside] + 2 e- [outside] + ETR-Quinones [outside] <=> ETR-Quinols [outside]
  unnamed reaction, rxn59203; MetaCyc RXN-21273, RXN0-5259; not balanced as written (MI:R:-2|CI:-2)
e- [outside] + Oxidized-ferredoxins [inside] <=> Reduced-ferredoxins [inside]
  unnamed reaction, rxn59205; MetaCyc RXN-17742; not balanced as written (MI:R:-1|CI:-1)
2 H+ [outside] + 2 e- [inside] + Protein-L-methionine-S-S-oxides [outside] <=> H2O [outside] + Protein-L-methionine [outside]
  unnamed reaction, rxn59206; MetaCyc RXN-17651; not balanced as written (MI:R:-2|CI:-2)
8 H+ [outside] + Nitrite [outside] + 6 e- [inside] <=> 2 H2O [outside] + NH3 [outside]
  unnamed reaction, rxn59207; MetaCyc RXN0-6954; not balanced as written (MI:H:-1/R:-6|CI:-7)
2 H+ [inside] + 2 e- [outside] + Menaquinones [outside] <=> Menaquinols [outside]
  unnamed reaction, rxn59208; MetaCyc RXN0-5254; not balanced as written (MI:R:-2|CI:-2)
O2 [outside] + e- [inside] <=> O2- [outside]
  unnamed reaction, rxn59209; MetaCyc RXN-20149; not balanced as written (MI:R:-1|CI:-1)
Oxaloacetate [inside] + 2 H+ [inside] + 2 e- [outside] <=> L-Malate [inside]
  unnamed reaction, rxn59210; MetaCyc RXN-16329; not balanced as written (MI:R:-2|CI:-2)
e- [outside] + Cytochromes-C552-Ox [inside] <=> Cytochromes-C552-Red [inside]
  unnamed reaction, rxn59212; MetaCyc RXN-15827; not balanced as written (MI:R:-1|CI:-1)
2 H+ [outside] + Nitrous oxide [outside] + 2 e- [inside] <=> H2O [outside] + N2 [outside]
  unnamed reaction, rxn59213; MetaCyc RXN-13581; not balanced as written (MI:R:-2|CI:-2)
2 H+ [inside] + Orotate [inside] + 2 e- [outside] <=> (nothing)
  unnamed reaction, rxn59214; MetaCyc RXN0-6490; not balanced as written (MI:C:-5/H:-5/N:-2/O:-4/R:-2|CI:-1)
2 H+ [inside] + Fumarate [inside] + 2 e- [outside] <=> Succinate [inside]
  unnamed reaction, rxn59215; MetaCyc RXN0-5245; not balanced as written (MI:R:-2|CI:-2)
NADP [outside] + H+ [outside] + 2 e- [inside] <=> NADPH [outside]
  unnamed reaction, rxn59216; MetaCyc RXN-19772; not balanced as written (MI:R:-2|CI:-2)
2 H+ [inside] + 2 e- [outside] + Acceptor [inside] <=> Donor-H2 [inside]
  unnamed reaction, rxn59218; MetaCyc RXN-15863; not balanced as written (CPDFORMERROR)
4 H+ [inside] + Arsenate [inside] + 2 e- [outside] <=> H2O [inside] + Arsenite [inside]
  unnamed reaction, rxn59219; MetaCyc RXN-15817; not balanced as written (MI:H:-1/R:-2|CI:-3)
8 H+ [inside] + Nitrite [inside] + 6 e- [outside] <=> 2 H2O [inside] + NH3 [inside]
  unnamed reaction, rxn59220; MetaCyc RXN-13578; not balanced as written (MI:H:-1/R:-6|CI:-7)
2 H+ [outside] + Nitrate [outside] + 2 e- [inside] <=> H2O [outside] + Nitrite [outside]
  unnamed reaction, rxn59221; MetaCyc RXN0-6370; not balanced as written (MI:H:1/R:-2|CI:-1)
2 H+ [inside] + Nitrate [inside] + 2 e- [outside] <=> H2O [inside] + Nitrite [inside]
  unnamed reaction, rxn59222; MetaCyc RXN0-5242; not balanced as written (MI:H:1/R:-2|CI:-1)
O2 [outside] + 2 H+ [outside] + 2 e- [inside] <=> H2O2 [outside]
  unnamed reaction, rxn59224; MetaCyc RXN-15860; not balanced as written (MI:R:-2|CI:-2)
Ascorbate radical [inside] + e- [outside] <=> L-Ascorbate [inside]
  unnamed reaction, rxn59225; MetaCyc RXN-15597; not balanced as written (MI:H:2/R:-1|CI:1)
e- [outside] + Oxidized-Plastocyanins [inside] <=> Plastocyanin-Reduced [inside]
  unnamed reaction, rxn59226; MetaCyc RXN-12647; not balanced as written (MI:R:-1|CI:-1)
2 Sulfate [inside] + 11 H+ [inside] + 8 e- [outside] <=> 5 H2O [inside] + H2S2O3 [inside]
  unnamed reaction, rxn59227; MetaCyc SOXA-FDENIT-RXN; not balanced as written (MI:R:-8|CI:-8)
O2 [inside] + 4 H+ [inside] + 4 e- [outside] <=> 2 H2O [inside]
  unnamed reaction, rxn59229; MetaCyc RXN0-5265; not balanced as written (MI:R:-4|CI:-4)
CO2 [inside] + 2 H+ [inside] + 2 e- [outside] <=> H2O [inside] + CO [inside]
  unnamed reaction, rxn59231; MetaCyc RXN-21451; not balanced as written (MI:H:1/R:-2|CI:-1)
3 H+ [inside] + BET [inside] + 2 e- [outside] <=> Betaine aldehyde hydrate [inside]
  unnamed reaction, rxn59232; MetaCyc RXN-17759; not balanced as written (MI:R:-2|CI:-2)
2 H+ [outside] + Tetrathionate [outside] + 2 e- [inside] <=> 2 H2S2O3 [outside]
  unnamed reaction, rxn59234; MetaCyc RXN-15839; not balanced as written (MI:R:-2|CI:-2)
2 H+ [inside] + 2 e- [outside] <=> H2 [inside]
  unnamed reaction, rxn59235; MetaCyc MVHMETH-RXN; not balanced as written (MI:R:-2|CI:-2)
2 H+ [outside] + Fumarate [outside] + 2 e- [inside] <=> Succinate [outside]
  unnamed reaction, rxn59236; MetaCyc RXN1YI0-24; not balanced as written (MI:R:-2|CI:-2)
Pyruvate [inside] + 2 H+ [inside] + 2 e- [outside] <=> D-Lactate [inside]
  unnamed reaction, rxn59237; MetaCyc RXN0-5261; not balanced as written (MI:R:-2|CI:-2)
2 H+ [inside] + 2 e- [outside] + MK-9 [outside] <=> MKH2-9 [outside]
  unnamed reaction, rxn59239; MetaCyc RXN-21404; not balanced as written (MI:R:-2|CI:-2)
2 H+ [inside] + 2-Oxobutyrate [inside] + 2 e- [outside] <=> 2-Hydroxybutyrate [inside]
  unnamed reaction, rxn59240; MetaCyc RXN-17751; not balanced as written (MI:R:-2|CI:-2)
2 H+ [outside] + 2 e- [inside] + ETR-Quinones [inside] <=> ETR-Quinols [inside]
  unnamed reaction, rxn59241; MetaCyc RXN-17661; not balanced as written (MI:R:-2|CI:-2)
e- [inside] + Oxidized-Rusticyanins [outside] <=> Reduced-Rusticyanins [outside]
  unnamed reaction, rxn59243; MetaCyc RXN-15834; not balanced as written (MI:R:-1|CI:-1)
2 H+ [inside] + 2 e- [outside] + caldariellaquinone [outside] <=> Caldariellaquinol [outside]
  unnamed reaction, rxn59244; MetaCyc RXN-14451; not balanced as written (MI:R:-2|CI:-2)
3 H+ [inside] + 1-Pyrroline-5-carboxylate [inside] + 2 e- [outside] <=> L-Proline [inside]
  unnamed reaction, rxn59245; MetaCyc RXN0-7005; not balanced as written (MI:R:-2|CI:-2)
2 H+ [outside] + 2 e- [inside] <=> H2 [outside]
  unnamed reaction, rxn59246; MetaCyc RXN0-5255; not balanced as written (MI:R:-2|CI:-2)
NAD [outside] + H+ [outside] + 2 e- [inside] <=> NADH [outside]
  unnamed reaction, rxn59247; MetaCyc RXN-21238; not balanced as written (MI:R:-2|CI:-2)
a single-stranded DNA [outside] <=> a single-stranded DNA [inside]
  unnamed reaction, rxn59248; MetaCyc TRANS-RXN2DNV-94
H+ [outside] + alpha-D-Gal-(1->4)-alpha-Neu5Ac-(2->3)-beta-D-galactosyl-(1->3)-N-acetyl-alpha-D-galactosaminyl-PP-Und [inside] <=> H+ [inside] + alpha-D-Gal-(1->4)-alpha-Neu5Ac-(2->3)-beta-D-galactosyl-(1->3)-N-acetyl-alpha-D-galactosaminyl-PP-Und [outside]
  unnamed reaction, rxn59249; MetaCyc TRANS-RXN-443
Pregnenolone [inside] <=> Pregnenolone [outside]
  unnamed reaction, rxn59251; MetaCyc TRANS-RXN-421